Compound: m-Methylbenzoate
KEGG compound C07211
Also called: m-Toluic Acid; beta-Bethylbenzoic acid; m-Toluylic acid

Properties:
Formula: C8H8O2
Exact mass: 136.0524
Mol weight: 136.15

Reactions:
3-Methylbenzaldehyde + NADP+ + H2O <=> m-Methylbenzoate + NADPH + H+ (R05664, EC 1.2.1.28, 1.2.1.7)
m-Methylbenzoate + NADH + Oxygen + H+ <=> 1,6-Dihydroxy-5-methylcyclohexa-2,4-dienecarboxylate + NAD+ (R05665, EC 1.14.12.-)

Pathways:
Xylene degradation (map00622)
Metabolic pathways (map01100)
Microbial metabolism in diverse environments (map01120)
Degradation of aromatic compounds (map01220)

Modules:
Xylene degradation, xylene => methylbenzoate (M00537)
Benzoate degradation, benzoate => catechol / methylbenzoate => methylcatechol (M00551)

Cross-references:
CAS: 99-04-7
PubChem: 9420
ChEBI: 10589 28795
PDB-CCD: OVV[PDBj]
NIKKAJI: J47.804K
